Organism: Escherichia coli K-12 MG1655
Source: EcoCyc 27.1

Steps:
1. putrescine + L-glutamate + ATP => H+ + γ-glutamyl-L-putrescine + ADP + phosphate (EC 6.3.1.11)
   enzyme: glutamate-putrescine ligase, encoded by puuA (b1297); cofactors: Mg2+; Km ATP 2350 µM, L-glutamate 2070 µM, putrescine 44600 µM; evidence: experimental, PMID 15590624, 18495664
2. γ-glutamyl-L-putrescine + H2O + oxygen => 4-(γ-glutamylamino)butanal + hydrogen peroxide + ammonium (EC 1.4.3)
   enzyme: γ-glutamylputrescine oxidase, encoded by puuB (b1301); evidence: experimental, PMID 15590624, 22636776
3. 4-(γ-glutamylamino)butanal + NAD(P)+ + H2O => 4-(γ-L-glutamylamino)butanoate + NAD(P)H + 2 H+ (EC 1.2.1.99)
   enzyme: γ-glutamyl-γ-aminobutyraldehyde dehydrogenase, encoded by puuC (b1300); evidence: experimental, PMID 15590624
4. 4-(γ-L-glutamylamino)butanoate + H2O => 4-aminobutanoate + L-glutamate (EC 3.5.1.94)
   enzyme: γ-glutamyl-γ-aminobutyrate hydrolase, encoded by puuD (b1298); Km 4-(γ-L-glutamylamino)butanoate 2930 µM; evidence: experimental, PMID 15590624

Genes (4): puuA, puuB, puuC, puuD

This is the pathway putrescine degradation II

Identifier: PWY0-1221
Pathway class: Putrescine Degradation
Part of: superpathway of L-arginine, putrescine, and 4-aminobutanoate degradation; superpathway of ornithine degradation
Linked pathways: putrescine -> putrescine:H+ symporter PuuP -> transport of putresince -> putrescine:H+ symporter -> putrescine/spermidine ABC transporter -> L-arginine degradation III (arginine decarboxylase/agmatinase pathway); 4-aminobutanoate -> superpathway of 4-aminobutanoate degradation
Evidence: experimental
References: PMID 15590624

Summary:
General Backround

Polyamines (the most common of which are putrescine, spermidine, and spermine), a group of positively charged small molecules present in virtually all living organisms, have been implicated in many biological processes, including binding to nucleic acids, stabilizing membranes, and stimulating several enzymes [PMID 3157043, 4873311, 1409623, 2185470]. Although polyamines are clearly necessary for optimal cell growth, a surplus of polyamines can cause inhibition of growth and protein synthesis [PMID 8223591], and thus a balance is desired between the production and breakdown of polyamines.

Putrescine catabolism appears to be important for responding to a variety of stresses. An E. coli strain that lacks both putrescine degradation I and putrescine degradation II pathways has a severe growth defect under oxidative stress conditions, and shows impaired growth at high temperature or sublethal antibiotic concentrations [PMID 23531166].

About This Pathway

Several metabolic pathways for putrescine degradation as a source of nitrogen for E. coli K-12 are known. The first putrescine degradation pathway was found in 1985 [PMID 3897201] (see putrescine degradation I). That pathway is dedicated to the degradation of intracellular putrescine. A second pathway was found in E. coli K-12 twenty years later. This pathway seems to be dedicated to the degradation of extracellular putrescine [PMID 15590624].

The pathway was discovered following the discovery of a cluster of seven unassigned genes on the E. coli K-12 chromosome. In addition to a putrescine transporter, encoded by the puuP gene, the cluster contains four genes that encode the enzymes involved in this pathway, and two additional genes (puuE and puuR) that encode an enzyme involved in the catabolism of GABA (see superpathway of 4-aminobutanoate degradation) and a regulator [PMID 15590624].

In this pathway, putrescine is γ-glutamylated at the expense of an ATP molecule. The resulting γ-glutamyl-putrescine is oxidized to γ-glutamyl-γ-aminobutyraldehyde, which is then dehydrogenated into 4-(glutamylamino) butanoate. In the last step, the γ-glutamyl group is removed by hydrolysis, generating 4-aminobutyrate. 

The key difference between this pathway and putrescine degradation I is the γ-glutamylation of putrescine. In the other pathway, putrescine is degraded directly to 4-amino-butanal [PMID 15590624].

Wild type E. coli cells are unable to utilize putrescine as the sole source of carbon at temperatures above 30°C [PMID 22636776]. It is possible to select for mutants that possess this ability; these mutants contain elevated levels of the enzymes in this pathway [PMID 3510672].

Review: [PMID 35648468]
